Pathway figure: Signaling pathway of FOXF2 in tumor progression
Paper: Role of the Forkhead box family protein FOXF2 in the progression of solid tumor: systematic review. Yuzhen Zheng, et al. J Cancer Res Clin Oncol. 2025 Jan;151(1). PMC11671575, F1
Candidate Homo sapiens genes, from OCR of the figure and alias matching: AIR, EGFR, SMAD4, AREG, FOXF2, BTC, ID2, TF, ZEB1, ZEB2, VGLL4, IRF2BPL, CTNNB1

Caption: The signaling pathway of FOXF2 in tumor progression. TGFβ receptor activates and induces the receptor-bound SMADS phosphorylation followed by subsequent SMAD complex formation. The SMAD complex activates FOXF2 expression with the transcription of EGFR ligands betacellulin (BTC) and amphiregulin (ATEG) repression. FOXF2 also transcriptionally activates NOXA (proapoptotic gene) and induces the caspase-dependent apoptosis. FOXF2 could downregulate the E-cadherin through upregulating ZEB1/ZEB2 and downregulating ID2, affecting the motility of cells. FOXF2 upregulates E3 ligase IRF2BPL and induces β-catenin ubiquitination and degradation. FOXF2 can downregulate the transcription of TCF/LEF. Air pollution can induce DbA upregulation and consequently induced up-regulation of CAR10 and EGFR through FOXF2-YB-1 signal cascade. (Biorender licence number: EH27E0WTW0)
